Reaction catalysed:
- 2-dehydro-3-deoxy-D-gluconate = D-glyceraldehyde + pyruvate
Rhea reactions: 2-dehydro-3-deoxy-D-gluconate = D-glyceraldehyde + pyruvate (RHEA:35583)
Pathways recorded on its proteins:
- Carbohydrate acid metabolism; 2-dehydro-3-deoxy-D-gluconate degradation; D-glyceraldehyde 3-phosphate and pyruvate from 2-dehydro-3-deoxy-D-gluconate (2)

Swiss-Prot proteins (3 in 3 organisms):
- Escherichia coli (strain K12): yagE (P75682)
- Picrophilus torridus (strain ATCC 700027 / DSM 9790 / JCM 10055 / NBRC 100828 / KAW 2/3): PTO1279 (Q6KZI8)
- Thermoproteus tenax: kdgA (Q704D1)

This is EC 4.1.2.51, 2-dehydro-3-deoxy-D-gluconate aldolase.
Other names: KDG-specific aldolase
Class: Lyases (EC 4.-.-.-) > Carbon-carbon lyases (EC 4.1.-.-) > Aldehyde-lyases (EC 4.1.2.-)
Comments:
- The enzyme from the archaeon Picrophilus torridus is involved in D-glucose and D-galactose catabolism via the nonphosphorylative variant of the Entner-Doudoroff pathway.
- In the direction of aldol synthesis the enzyme catalyzes the formation of 2-dehydro-3-deoxy-D-gluconate and 2-dehydro-3-deoxy-D-galactonate at a similar ratio.
- It shows no activity with 2-dehydro-3-deoxy-D-gluconate 6-phosphate. cf. EC 4.1.2.14.
